L-tryptophan Biosynthesis

ModelSEED biochemistry holds 18 reactions in this class.

Broader classes: Proteinogenic Amino Acid Biosynthesis; Amino Acid Biosynthesis

Pathways whose reactions all fall in this class (4):
- 3-dehydroquinate biosynthesis I (2 reactions)
- chorismate biosynthesis from 3-dehydroquinate (10 reactions)
- chorismate biosynthesis I (12 reactions)
- L-tryptophan biosynthesis (6 reactions)